Glycolysis in Metallosphaera sedula (strain ATCC 51363 / DSM 5348 / JCM 9185 / NBRC 15509 / TH2)

Class: Carbohydrate degradation

Sub-pathway: D-glyceraldehyde 3-phosphate from glycerone phosphate
Step 1 of 1: Triosephosphate isomerase, gene tpiA (Msed_1451), UniProt A4YGQ6, EC 5.3.1.1
  D-glyceraldehyde 3-phosphate = dihydroxyacetone phosphate [RHEA:18585]
  Location: Cytoplasm
  Function: Involved in the gluconeogenesis. Catalyzes stereospecifically the conversion of dihydroxyacetone phosphate (DHAP) to D-glyceraldehyde-3-phosphate (G3P).
  Evidence for the pathway: by sequence model

Sub-pathway: pyruvate from D-glyceraldehyde 3-phosphate
Step 1 of 5: Glyceraldehyde-3-phosphate dehydrogenase, gene gap (Msed_1652), UniProt A4YHA5, EC 1.2.1.59
  D-glyceraldehyde 3-phosphate + phosphate + NADP(+) = (2R)-3-phospho-glyceroyl phosphate + NADPH + H(+) [RHEA:10296]
  D-glyceraldehyde 3-phosphate + phosphate + NAD(+) = (2R)-3-phospho-glyceroyl phosphate + NADH + H(+) [RHEA:10300]
  Location: Cytoplasm
  Evidence for the pathway: by sequence model
Step 2 of 5: Phosphoglycerate kinase, gene pgk (Msed_1653), UniProt A4YHA6, EC 2.7.2.3
  (2R)-3-phosphoglycerate + ATP = (2R)-3-phospho-glyceroyl phosphate + ADP [RHEA:14801]
  Location: Cytoplasm
  Evidence for the pathway: by sequence model
Step 3 of 5: 2,3-bisphosphoglycerate-independent phosphoglycerate mutase, gene apgM (Msed_2238), UniProt A4YIX4, EC 5.4.2.12
  (2R)-2-phosphoglycerate = (2R)-3-phosphoglycerate [RHEA:15901]
  Evidence for the pathway: by sequence model
Step 4 of 5: Enolase, gene eno (Msed_1668), UniProt A4YHC1, EC 4.2.1.11
  (2R)-2-phosphoglycerate = phosphoenolpyruvate + H2O [RHEA:10164]
  Cofactors: Mg(2+)
  Location: Cytoplasm. Secreted. Cell surface
  Function: Catalyzes the reversible conversion of 2-phosphoglycerate (2-PG) into phosphoenolpyruvate (PEP). It is essential for the degradation of carbohydrates via glycolysis.
  Evidence for the pathway: by sequence model
